Kinetic measurements of one enzymatic reaction
Homo sapiens: aldehyde dehydrogenase (NAD+) (EC 1.2.1.3), ALDH2 (P05091). Source: Kinetics and Specificity of Human Liver Aldehyde Dehydrogenases toward Aliphatic, Aromatic, and Fused Polycyclic Aldehydes (PMID 8605195).
  forward direction; tissue liver; pH 9.5, 25 °C; kcat 8.333 ± 0.6667 s^-1, Km(7-Hydroxycoumarin-4-carboxaldehyde) 0.00015 ± 2e-05 M

Reaction: NAD+ + H2O + 7-Hydroxycoumarin-4-carboxaldehyde <-> NADH + H+ + 7-Hydroxycoumarin-4-carboxylate (SABIO-RK)
MetaNetX Reaction: MNXR133049